MNXR168609: dapdiamide synthase

Reaction: 3-[[[(2R,3R)-3-carboxyoxiran-2-yl]carbonyl]amino]-L-alanine (MNXM146505) + L-valine (MNXM199) + ATP (MNXM3) = H(+) (MNXM1) + ADP (MNXM40333) + dapdiamide E (MNXM728866) + phosphate (MNXM9)
Mass and charge balanced.
Compounds:
- 3-[[[(2R,3R)-3-carboxyoxiran-2-yl]carbonyl]amino]-L-alanine (MNXM146505; chebi:84913), C7H11N3O5, charge 0, SMILES NC(=O)[C@@H]1O[C@H]1C(=O)N[C@@H](C[NH3+])C(=O)[O-]
- L-valine (MNXM199; chebi:57762), C5H11NO2, charge 0, SMILES CC(C)[C@H]([NH3+])C(=O)[O-]
- ATP (MNXM3; chebi:30616), C10H12N5O13P3, charge -4, SMILES NC1=NC=NC2=C1N=CN2[C@@H]1O[C@H](COP(=O)([O-])OP(=O)([O-])OP(=O)([O-])[O-])[C@@H](O)[C@H]1O
- H(+) (MNXM1; mnx:PROTON), H, charge 1, SMILES [H+]
- ADP (MNXM40333; chebi:456216), C10H12N5O10P2, charge -3, SMILES NC1=NC=NC2=C1N=CN2[C@@H]1O[C@H](COP(=O)([O-])OP(=O)([O-])[O-])[C@@H](O)[C@H]1O
- dapdiamide E (MNXM728866; chebi:84912), C12H20N4O6, charge 0, SMILES CC(C)[C@H](NC(=O)[C@H](C[NH3+])NC(=O)[C@@H]1O[C@H]1C(N)=O)C(=O)[O-]
- phosphate (MNXM9; chebi:43474), HO4P, charge -2, SMILES [H]OP(=O)([O-])[O-]
EC numbers: 6.3.2.47 (dapdiamide synthase)

The same reaction in each source database:
- Rhea 45080: 3-[[[(2R,3R)-3-carboxyoxiran-2-yl]carbonyl]amino]-L-alanine + L-valine + ATP = dapdiamide E + ADP + phosphate + H(+)
